EC 3.5.4.2: adenine deaminase (BRENDA) (part 1 of 2)
Reaction: adenine + H2O = hypoxanthine + NH3
Class: Hydrolases > Acting on carbon-nitrogen bonds, other than peptide bonds > In cyclic amidines
Synonyms: aadA, AAH, Aah1p, AAur1117, ADA, ADase, ADE, adenase, adenine aminase, adenine deaminase, KLLAOE2317, MJ1459, NadA, Pa0148, Sgx9403e, Sgx9403g
BRENDA pathways: purine metabolism
KEGG pathways: Purine metabolism
MetaCyc pathways: adenine salvage

Protein:
- Streptomyces sp., Streptomyces sp. J-350P, Streptomyces viridiviolaceus, Crithidia fasciculata, Leishmania braziliensis, Leishmania donovani, Leishmania mexicana, Leishmania tarentolae, Pseudomonas synxantha, Pseudomonas synxantha A3, Cyberlindnera jadinii, Azotobacter vinelandii, Schizosaccharomyces pombe, Saccharomyces cerevisiae, Bacillus subtilis, Escherichia coli, Alteromonas macleodii, Burkholderia sp., Paenarthrobacter aurescens, Pseudomonas aeruginosa, Homo sapiens, Kluyveromyces lactis, Kluyveromyces lactis MTCC 458, Methanocaldococcus jannaschii, Methanocaldococcus jannaschii DSM 2661 [Jun 1984, Allam 1981, Kidder 1979, Kidder 1977, Jun 1979, Sakai 1978, Zielke 1971, Heppel 1957, Abbondandolo 1971, Deeley 1992, Nygaard 1996, Matsui 2001, Kamat 2011, Goble 2011, Bellé 2011, Boitz 2012, Mahor 2018, Miller 2016]
- gene AAH1; Saccharomyces cerevisiae, Saccharomyces cerevisiae BY4742 [Escusa 2006]
- aada (L8BT48); Blastobotrys adeninivorans, Blastobotrys adeninivorans LS3 [Jankowska 2013]
- AAH1 (P53909) (AAH1 (P53909): this enzyme catalyses the reaction of EC 3.5.4.2. and EC 3.5.4.4; strain 23344c); Saccharomyces cerevisiae [Pospisilova 2008]
- aah1 (Q8X1T6); Aspergillus nidulans [Ribard 2003]
- dea2 (Q9P6I7) (dea2 (Q9P6I7): this enzyme catalyses the reaction of EC 3.5.4.2 and EC 3.5.4.4; wild-type 972 h); Schizosaccharomyces pombe [Pospisilova 2008]

Natural substrates and products:
- gene AAH1 is tightly downregulated upon cell entry into the non-proliferating state/quiescence, which is induced by nutrient limitations, the Srb10p cyclin-dependent kinase and its cyclin, Srb11p, regulate AAH1 expression at the transcriptional level, while Saf1p, a previously uncharacterized F-box protein, acts at a post-transcriptional level by promoting degradation of Aah1p, Aah1p expression is controlled by the RAS cAMP pathway, overview; Saccharomyces cerevisiae, Saccharomyces cerevisiae BY4742 [Escusa 2006]
- 6-chloropurine + H2O -> ?; Schizosaccharomyces pombe [Abbondandolo 1971]
- adenine + H2O -> ?; Streptomyces sp., Streptomyces sp. J-350P, Crithidia fasciculata, Leishmania donovani, Leishmania tarentolae, Leishmania mexicana, Leishmania braziliensis, Pseudomonas synxantha, Cyberlindnera jadinii, Schizosaccharomyces pombe [Jun 1984, Kidder 1979, Kidder 1977, Jun 1979, Sakai 1978, Zielke 1971, Abbondandolo 1971]
- adenine + H2O -> ? (anaerobic conversion); Azotobacter vinelandii [Heppel 1957]
- adenine + H2O -> ? (purine salvage pathway and nitrogen metabolism); Saccharomyces cerevisiae, Bacillus subtilis [Deeley 1992, Nygaard 1996]
- adenine + H2O -> hypoxanthine + NH3 (100% activity); Blastobotrys adeninivorans, Blastobotrys adeninivorans LS3 [Jankowska 2013]
- adenine + H2O => hypoxanthine + NH3; Schizosaccharomyces pombe, Saccharomyces cerevisiae [Pospisilova 2008]
- adenine + H2O => hypoxanthine + NH3 (irreversible deamination, metabolic salvage pathway of purines); Saccharomyces cerevisiae, Schizosaccharomyces pombe [Pospisilova 2008]
- kinetin + H2O -> ? (release of hypoxanthine and inosine, release of amine from from the cytokinine side chain); Saccharomyces cerevisiae, Schizosaccharomyces pombe [Pospisilova 2008]
- N6-(2-isopentenyl)adenine + H2O -> ? (partial conversion, at endo-side of N6 amino groups, release of N6-side chain amines); Schizosaccharomyces pombe [Pospisilova 2008]
- N6-(2-isopentenyl)adenine + H2O -> hypoxanthine + 3-methylbut-2-en-1-amine (partial conversion, at endo-side of N6 amino groups, release of N6-side chain amines); Saccharomyces cerevisiae [Pospisilova 2008]

Substrates and products:
- no activity with guanine, adenosine, inosine, guanosine, xanthosine, 2-chloroadenine, 2-amino-7-deazapurine, FAD, and AMP; Blastobotrys adeninivorans, Blastobotrys adeninivorans LS3 [Jankowska 2013]
- no substrate: adenosine; Aspergillus nidulans [Ribard 2003]
- the protein exhibits partial amino acid sequence similarity to the CHASE domain of the cytokinin receptor, which may account for its ability to bind and hydrolyse not only kinetin, but also other cytokinins and other cytokinin derivatives, albeit at lower rates than its natural substrate adenine; Schizosaccharomyces pombe [Pospisilova 2008]
- 2,6-diaminopurine + H2O -> ?; Pseudomonas aeruginosa, Paenarthrobacter aurescens, Burkholderia sp., Alteromonas macleodii [Goble 2011]
- 2,6-diaminopurine + H2O -> ? (73% activity compared to adenine); Blastobotrys adeninivorans, Blastobotrys adeninivorans LS3 [Jankowska 2013]
- 2,6-diaminopurine + H2O -> guanine + NH3; Pseudomonas synxantha, Pseudomonas synxantha A3, Kluyveromyces lactis, Kluyveromyces lactis MTCC 458 [Jun 1979, Sakai 1978, Mahor 2018]
- 2-amino-6-bromopurine + H2O -> ? (109% activity compared to adenine); Blastobotrys adeninivorans, Blastobotrys adeninivorans LS3 [Jankowska 2013]
- 2-amino-6-chloropurine + H2O -> guanine + HCl; Pseudomonas synxantha [Jun 1979, Sakai 1978]
- 6-[(E)-4-hydroxy-3-methylbut-2-enylamino]purine + H2O -> ? (1.8% of the activity of adenine); Saccharomyces cerevisiae [Pospisilova 2008]
- 6-[(Z)-4-hydroxy-3-methylbut-2-enylamino]purine + H2O -> ? (1.7% of the activity of adenine); Saccharomyces cerevisiae [Pospisilova 2008]
- 6-amino-2-hydroxypurine + H2O -> xanthine + NH3; Pseudomonas synxantha [Jun 1979, Sakai 1978]
- 6-bromopurine + H2O -> hypoxanthine + HBr; Pseudomonas synxantha, Pseudomonas synxantha A3 [Jun 1979, Sakai 1978]
- 6-chloropurine + H2O -> ? (119% activity compared to adenine); Blastobotrys adeninivorans, Blastobotrys adeninivorans LS3 [Jankowska 2013]
- 6-chloropurine + H2O -> hypoxanthine + HCl; Pseudomonas synxantha, Pseudomonas synxantha A3, Schizosaccharomyces pombe, Pseudomonas aeruginosa, Paenarthrobacter aurescens, Burkholderia sp., Alteromonas macleodii, Kluyveromyces lactis, Kluyveromyces lactis MTCC 458 [Jun 1979, Sakai 1978, Abbondandolo 1971, Goble 2011, Mahor 2018]
- 6-iodopurine + H2O -> hypoxanthine + HI; Pseudomonas synxantha, Pseudomonas synxantha A3 [Jun 1979, Sakai 1978]
- 6-methoxypurine + H2O -> ?; Pseudomonas aeruginosa, Paenarthrobacter aurescens, Burkholderia sp., Alteromonas macleodii [Goble 2011]
- adenine + H2O -> hypoxanthine + NH3; Streptomyces sp., Streptomyces sp. J-350P, Streptomyces viridiviolaceus, Crithidia fasciculata, Leishmania donovani, Leishmania tarentolae, Leishmania mexicana, Leishmania braziliensis, Pseudomonas synxantha, Pseudomonas synxantha A3, Cyberlindnera jadinii, Azotobacter vinelandii, Schizosaccharomyces pombe, Aspergillus nidulans, Escherichia coli, Pseudomonas aeruginosa, Paenarthrobacter aurescens, Burkholderia sp., Alteromonas macleodii, Homo sapiens, Methanocaldococcus jannaschii, Methanocaldococcus jannaschii DSM 2661 [Jun 1984, Allam 1981, Kidder 1979, Kidder 1977, Jun 1979, Sakai 1978, Zielke 1971, Heppel 1957, Abbondandolo 1971, Ribard 2003, Kamat 2011, Goble 2011, Bellé 2011, Boitz 2012, Miller 2016]
- adenine + H2O -> hypoxanthine + NH3 (preferred substrate); Kluyveromyces lactis, Kluyveromyces lactis MTCC 458 [Mahor 2018]
- adenine + H2O -> hypoxanthine + NH3 (specific substrate); Escherichia coli [Matsui 2001]
- adenine + H2O => hypoxanthine + NH3; Saccharomyces cerevisiae, Bacillus subtilis [Deeley 1992, Nygaard 1996]
- benzyladenine + H2O => hypoxanthine + 1-phenylmethaneamine (0.7% of the activity of adenine); Saccharomyces cerevisiae [Pospisilova 2008]
- benzyladenine + H2O => hypoxanthine + 1-phenylmethaneamine (3.8% of the activity of adenine); Schizosaccharomyces pombe [Pospisilova 2008]
- FAD + H2O -> ?; Kluyveromyces lactis, Kluyveromyces lactis MTCC 458 [Mahor 2018]
- kinetin + H2O -> ? (hydrolysis of adenine compounds, cleavage of cytokinins into inosine and the corresponding side chain amine); Saccharomyces cerevisiae, Schizosaccharomyces pombe [Pospisilova 2008]
- kinetin + H2O => hypoxanthine + 1-furan-2-ylmethaneamine (2.6% of the activity of adenine); Saccharomyces cerevisiae [Pospisilova 2008]
- kinetin + H2O => hypoxanthine + 1-furan-2-ylmethaneamine (2.8% of the activity of adenine); Schizosaccharomyces pombe [Pospisilova 2008]
- m-topolin + H2O => hypoxanthine + 2-(aminomethyl)phenol (2.5% of the activity of adenine); Saccharomyces cerevisiae [Pospisilova 2008]
- m-topolin + H2O => hypoxanthine + 2-(aminomethyl)phenol (4.0% of the activity of adenine); Schizosaccharomyces pombe [Pospisilova 2008]
- N-6-methyladenine + H2O -> ?; Pseudomonas aeruginosa, Paenarthrobacter aurescens, Burkholderia sp., Alteromonas macleodii [Goble 2011]
- N6-(2-isopentenyl)adenine + H2O -> ? (hydrolysis of adenine compounds, low activity towards N6-substituted adenines, partial conversion, release of N6-side chain amines); Schizosaccharomyces pombe [Pospisilova 2008]
- N6-(2-isopentenyl)adenine + H2O -> hypoxanthine + 3-methylbut-2-en-1-amine (hydrolysis of adenine compounds, low activity towards N6-substituted adenines, partial conversion, release of N6-side chain amines); Saccharomyces cerevisiae [Pospisilova 2008]
- N6-isopentenyladenine + H2O => hypoxanthine + 3-methylbut-3-en-1-amine (2.1% of the activity of adenine); Saccharomyces cerevisiae [Pospisilova 2008]
- N6-isopentenyladenine + H2O => hypoxanthine + 3-methylbut-3-en-1-amine (2.9% of the activity of adenine); Schizosaccharomyces pombe [Pospisilova 2008]

Cofactors:
- no dialyzable cofactors required; Azotobacter vinelandii [Heppel 1957]

Metals and ions:
- Mg2+, Mo2+, and Ca2+ have either no effect or only a weak effect on enzyme activity; Blastobotrys adeninivorans [Jankowska 2013]
- the apo-enzyme is prepared and reconstituted with Fe2+, Zn2+, or Mn2+. In each case, two enzyme-equivalents of metal are necessary for reconstitution of the deaminase activity; Escherichia coli [Kamat 2011]
- Co2+ (11% of the activity with Mn2+); Escherichia coli [Matsui 2001]
- Fe2+ (48% of the activity with Mn2+); Escherichia coli [Matsui 2001]
- Fe2+ (purified enzyme contains 1.5 mol of Fe, 1.1 mol of Zn and 14 mol of Mn per mol. Enzyme uses either Fe(II) and/or Mn(II) as the catalytic metal); Methanocaldococcus jannaschii [Miller 2016]
- Fe2+ (reducing [FeIII/FeIII]-ADE with dithionite restores the deaminase activity); Escherichia coli [Kamat 2011]
- Fe3+ ([FeII/FeII]-ADE is oxidized to [FeIII/FeIII]-ADE with ferricyanide with inactivation of the deaminase activity); Escherichia coli [Kamat 2011]
- Mn2+ (purified enzyme contains 1.5 mol of Fe, 1.1 mol of Zn and 14 mol of Mn per mol. Enzyme uses either Fe(II) and/or Mn(II) as the catalytic metal); Methanocaldococcus jannaschii [Miller 2016]
- Mn2+ (required for activity); Bacillus subtilis [Nygaard 1996]
- Mn2+ (required, optimal at 1-5 mM, inhibitory above); Escherichia coli [Matsui 2001]
- Zn2+ (purified enzyme contains 1.5 mol of Fe, 1.1 mol of Zn and 14 mol of Mn per mol); Methanocaldococcus jannaschii [Miller 2016]
- Zn2+ (required for activity); Pseudomonas synxantha [Sakai 1978]

Inhibitors (-):
- not inhibited by EDTA; Blastobotrys adeninivorans [Jankowska 2013]
- 1,10-phenanthroline; Pseudomonas synxantha [Jun 1979, Sakai 1978]
- 1,10-phenanthroline (66% residual activity at 1 mM); Blastobotrys adeninivorans [Jankowska 2013]
- 2'-deoxycoformycin; Leishmania donovani [Boitz 2012]
- 3-methyl-1-phenyl-2-(phenylseleno)oct-2-en-1-one (an inhibition of ADA activity using 100 nM is observed, an increase in cellular viability is shown when 0.03 mM is used); Homo sapiens [Bellé 2011]
- 4-Aminopyrazolo[3,4-d]pyrimidine; Pseudomonas synxantha [Jun 1979]
- 6-Chloropurine; Escherichia coli [Kamat 2011]
- 6-Dimethylaminopurine; Pseudomonas synxantha [Jun 1979]
- 6-Methylaminopurine; Pseudomonas synxantha [Jun 1979]
- Cd2+; Pseudomonas synxantha [Jun 1979]
- Cd2+ (28% residual activity at 1 mM); Blastobotrys adeninivorans [Jankowska 2013]
- Co2+; Pseudomonas synxantha [Jun 1979]
- coformycin; Crithidia fasciculata, Leishmania braziliensis, Leishmania donovani, Leishmania mexicana, Leishmania tarentolae [Kidder 1979]
- Cu2+ (64% residual activity at 1 mM); Blastobotrys adeninivorans [Jankowska 2013]
- Deoxycoformycin; Crithidia fasciculata, Leishmania braziliensis, Leishmania donovani, Leishmania mexicana, Leishmania tarentolae [Kidder 1979]
- Fe2+ (7% residual activity at 1 mM); Blastobotrys adeninivorans [Jankowska 2013]
- Hg2+; Pseudomonas synxantha [Jun 1979]
- hypoxanthine (competitive, Ki 4 mM); Crithidia fasciculata [Kidder 1977]
- Mercuric acetate; Pseudomonas synxantha [Jun 1979]
- Mercuric chloride; Pseudomonas synxantha [Jun 1979]
- Mn2+; Pseudomonas synxantha [Jun 1979]
- Mn2+ (32% residual activity at 1 mM); Blastobotrys adeninivorans [Jankowska 2013]
- Mn2+ (required, activation at 1-5 mM, inhibitory above); Escherichia coli [Matsui 2001]
- MnCl2; Azotobacter vinelandii [Heppel 1957]
- Monoiodoacetic acid; Pseudomonas synxantha [Jun 1979]
- NaCN; Pseudomonas synxantha [Jun 1979]
- NaF; Pseudomonas synxantha [Jun 1979]
- NaN3; Pseudomonas synxantha [Jun 1979]
- Ni2+ (48% residual activity at 1 mM); Blastobotrys adeninivorans [Jankowska 2013]
- p-chloromercuribenzoate; Pseudomonas synxantha [Jun 1979]
- purine; Pseudomonas synxantha [Jun 1979]
- purine (61% at 0.5 mM); Crithidia fasciculata [Kidder 1977]
- Zn2+; Pseudomonas synxantha [Jun 1979]
- Zn2+ (56% residual activity at 1 mM); Blastobotrys adeninivorans [Jankowska 2013]

Ki:
- 0.00013 mM for 6-Chloropurine (pH 7.5, 30°C); Escherichia coli [Kamat 2011]
- 0.0231 mM for 2'-deoxycoformycin (pH 7.0, 25°C); Leishmania donovani [Boitz 2012]
- 4 mM for hypoxanthine (competitive); Crithidia fasciculata [Kidder 1977]

KM:
- 0.0154 mM for adenine (pH 7.0, 25°C); Leishmania donovani [Boitz 2012]
- 0.025 mM for adenine (pH and temperature not specified in the publication); Pseudomonas aeruginosa [Goble 2011]
- 0.026 mM for 6-Chloropurine (pH and temperature not specified in the publication); Burkholderia sp. [Goble 2011]
- 0.032 mM for adenine; Schizosaccharomyces pombe [Pospisilova 2008]
- 0.032 mM for adenine (0.2 M phosphate buffer, 33°C); Schizosaccharomyces pombe [Pospisilova 2008]
- 0.05 mM for adenine (whole cells and cell extracts); Bacillus subtilis [Nygaard 1996]
- 0.055 mM for adenine; Saccharomyces cerevisiae [Pospisilova 2008]
- 0.055 mM for adenine (0.2 M phosphate buffer, 33°C); Saccharomyces cerevisiae [Pospisilova 2008]
- 0.056 mM for 6-Chloropurine (pH and temperature not specified in the publication); Alteromonas macleodii [Goble 2011]
- 0.07 mM for 2,6-diaminopurine (pH and temperature not specified in the publication); Alteromonas macleodii [Goble 2011]
- 0.088 mM for N-6-methyladenine (pH and temperature not specified in the publication); Pseudomonas aeruginosa [Goble 2011]
- 0.09 mM for N-6-methyladenine (pH and temperature not specified in the publication); Alteromonas macleodii [Goble 2011]
- 0.13 mM for 6-methoxypurine (pH and temperature not specified in the publication); Alteromonas macleodii [Goble 2011]
- 0.14 mM for 2,6-diaminopurine (pH and temperature not specified in the publication); Pseudomonas aeruginosa [Goble 2011]
- 0.14 mM for 6-methoxypurine (pH and temperature not specified in the publication); Burkholderia sp. [Goble 2011]
- 0.16 mM for 6-methoxypurine (pH and temperature not specified in the publication); Paenarthrobacter aurescens [Goble 2011]
- 0.17 mM for adenine (pH and temperature not specified in the publication); Burkholderia sp. [Goble 2011]
- 0.2 mM for adenine (pH and temperature not specified in the publication); Paenarthrobacter aurescens, Alteromonas macleodii [Goble 2011]
- 0.23 mM for adenine (pH 7.5, 30°C, wild-type Zn/Zn-ADE); Escherichia coli [Kamat 2011]
- 0.26 mM for 6-Chloropurine (pH and temperature not specified in the publication); Pseudomonas aeruginosa [Goble 2011]
- 0.27 mM for 6-methoxypurine (pH and temperature not specified in the publication); Pseudomonas aeruginosa [Goble 2011]
- 0.29 mM for 2,6-diaminopurine (pH and temperature not specified in the publication); Paenarthrobacter aurescens [Goble 2011]
- 0.29 mM for adenine (pH 7.4, 35°C); Aspergillus nidulans [Ribard 2003]
- 0.3 mM for adenine; Pseudomonas synxantha [Jun 1979]
- 0.3 mM for adenine (pH 7.5, 30°C, wild-type Mn/Mn-ADE); Escherichia coli [Kamat 2011]
- 0.31 mM for adenine (mutant D474N, pH 7.5, 30°C); Escherichia coli [Kamat 2011]
- 0.32 mM for adenine (mutant D285A, pH 7.5, 30°C); Escherichia coli [Kamat 2011]
- 0.32 mM for adenine (mutant H214Q, pH 7.5, 30°C); Escherichia coli [Kamat 2011]
- 0.32 mM for adenine (mutant H473N, pH 7.5, 30°C); Escherichia coli [Kamat 2011]
- 0.33 mM for adenine (pH 7.5, 30°C, wild-type Fe/Fe-ADE); Escherichia coli [Kamat 2011]
- 0.35 mM for adenine (mutant D118N, pH 7.5, 30°C); Escherichia coli [Kamat 2011]
- 0.35 mM for adenine (mutant H90N, pH 7.5, 30°C); Escherichia coli [Kamat 2011]
- 0.37 mM for adenine (mutant H214N, pH 7.5, 30°C); Escherichia coli [Kamat 2011]
- 0.38 mM for adenine (mutant H92D, pH 7.5, 30°C); Escherichia coli [Kamat 2011]
- 0.4 mM for adenine (mutant H90Q, pH 7.5, 30°C); Escherichia coli [Kamat 2011]
- 0.41 mM for adenine (mutant E236Q, pH 7.5, 30°C); Escherichia coli [Kamat 2011]
- 0.42 mM for adenine (mutant H92N, pH 7.5, 30°C); Escherichia coli [Kamat 2011]
- 0.44 mM for adenine (mutant E121Q, pH 7.5, 30°C); Escherichia coli [Kamat 2011]
- 0.44 mM for adenine (mutant H90D, pH 7.5, 30°C); Escherichia coli [Kamat 2011]
- 0.45 mM for adenine (mutant H92C, pH 7.5, 30°C); Escherichia coli [Kamat 2011]
- 0.47 mM for 2,6-diaminopurine (at pH 7.4 and 40°C); Blastobotrys adeninivorans [Jankowska 2013]
- 0.47 mM for adenine (mutant H120N, pH 7.5, 30°C); Escherichia coli [Kamat 2011]
- 0.47 mM for adenine (mutant S95A, pH 7.5, 30°C); Escherichia coli [Kamat 2011]
- 0.48 mM for adenine (mutant H235D, pH 7.5, 30°C); Escherichia coli [Kamat 2011]
- 0.48 mM for adenine (mutant H92Q, pH 7.5, 30°C); Escherichia coli [Kamat 2011]
- 0.5 mM for 6-bromopurine; Pseudomonas synxantha [Jun 1979]
- 0.51 mM for adenine (mutant H90C, pH 7.5, 30°C); Escherichia coli [Kamat 2011]
- 0.66 mM for adenine (at pH 7.4 and 40°C); Blastobotrys adeninivorans [Jankowska 2013]
- 0.68 mM for adenine (pH 6.0, 30°C); Kluyveromyces lactis [Mahor 2018]
- 0.7-0.8 mM for adenine; Leishmania braziliensis [Kidder 1979]
- 0.8 mM for adenine (mutant H235Q, pH 7.5, 30°C); Escherichia coli [Kamat 2011]
- 0.8 mM for adenine (pH 7.5, 37°C); Escherichia coli [Matsui 2001]
- 0.8-1 mM for adenine; Crithidia fasciculata [Kidder 1979]
- 0.82 mM for adenine (mutant H235N, pH 7.5, 30°C); Escherichia coli [Kamat 2011]
- 0.86 mM for adenine (mutant D284A, pH 7.5, 30°C); Escherichia coli [Kamat 2011]
- 0.92 mM for adenine (wild-type, pH 7.0, temperature not specified in the publication); Methanocaldococcus jannaschii [Miller 2016]
- 1 mM for 2-amino-6-chloropurine; Pseudomonas synxantha [Jun 1979]
- 1 mM for 6-Chloropurine; Pseudomonas synxantha [Jun 1979]
- 1.1 mM for 2,6-diaminopurine; Pseudomonas synxantha [Jun 1979]
- 1.1-1.4 mM for adenine; Leishmania tarentolae [Kidder 1979]
- 1.2 mM for adenine (mutant H235C, pH 7.5, 30°C); Escherichia coli [Kamat 2011]
- 1.5 mM for 2-hydroxy-6-aminopurine; Pseudomonas synxantha [Jun 1979]
- 1.5-2 mM for adenine; Crithidia fasciculata [Kidder 1977]
- 1.6 mM for adenine (mutant E185Q, pH 7.5, 30°C); Escherichia coli [Kamat 2011]
- 1.7-2 mM for adenine; Leishmania mexicana [Kidder 1979]
- 2-2.2 mM for adenine; Leishmania donovani [Kidder 1979]
- 2.4 mM for adenine (mutant C127A, pH 7.0, temperature not specified in the publication); Methanocaldococcus jannaschii [Miller 2016]

kcat:
- 0.022 s-1 for adenine (mutant D284A, pH 7.5, 30°C); Escherichia coli [Kamat 2011]
- 0.036 s-1 for adenine (mutant H90D, pH 7.5, 30°C); Escherichia coli [Kamat 2011]
- 0.05 s-1 for adenine (mutant H92N, pH 7.5, 30°C); Escherichia coli [Kamat 2011]
- 0.053 s-1 for adenine (mutant H90C, pH 7.5, 30°C); Escherichia coli [Kamat 2011]
- 0.06 s-1 for adenine (mutant E185Q, pH 7.5, 30°C); Escherichia coli [Kamat 2011]
- 0.072 s-1 for adenine (mutant E236Q, pH 7.5, 30°C); Escherichia coli [Kamat 2011]
- 0.08 s-1 for adenine (mutant H92Q, pH 7.5, 30°C); Escherichia coli [Kamat 2011]
- 0.13 s-1 for adenine (mutant H120N, pH 7.5, 30°C); Escherichia coli [Kamat 2011]
- 0.42 s-1 for 6-Chloropurine (pH and temperature not specified in the publication); Burkholderia sp. [Goble 2011]
- 0.48 s-1 for N-6-methyladenine (pH and temperature not specified in the publication); Alteromonas macleodii [Goble 2011]
- 0.5 s-1 for adenine (mutant H214N, pH 7.5, 30°C); Escherichia coli [Kamat 2011]
- 0.5 s-1 for adenine (mutant H235N, pH 7.5, 30°C); Escherichia coli [Kamat 2011]
- 0.52 s-1 for 6-methoxypurine (pH and temperature not specified in the publication); Alteromonas macleodii [Goble 2011]
- 0.69 s-1 for adenine (mutant H92C, pH 7.5, 30°C); Escherichia coli [Kamat 2011]
- 0.8 s-1 for adenine (mutant H90Q, pH 7.5, 30°C); Escherichia coli [Kamat 2011]
- 0.8 s-1 for adenine (mutant H92D, pH 7.5, 30°C); Escherichia coli [Kamat 2011]
- 0.84 s-1 for 6-Chloropurine (pH and temperature not specified in the publication); Alteromonas macleodii [Goble 2011]
- 1.2 s-1 for adenine (mutant H235D, pH 7.5, 30°C); Escherichia coli [Kamat 2011]
- 1.28 s-1 for N-6-methyladenine (pH and temperature not specified in the publication); Pseudomonas aeruginosa [Goble 2011]
- 1.3 s-1 for adenine (mutant H214Q, pH 7.5, 30°C); Escherichia coli [Kamat 2011]
- 1.3 s-1 for adenine (mutant H235Q, pH 7.5, 30°C); Escherichia coli [Kamat 2011]
- 1.5 s-1 for adenine (mutant H235C, pH 7.5, 30°C); Escherichia coli [Kamat 2011]
- 1.8 s-1 for 2,6-diaminopurine (pH and temperature not specified in the publication); Alteromonas macleodii [Goble 2011]
- 1.9 s-1 for 6-Chloropurine (pH and temperature not specified in the publication); Pseudomonas aeruginosa [Goble 2011]
- 1.9 s-1 for 6-methoxypurine (pH and temperature not specified in the publication); Paenarthrobacter aurescens [Goble 2011]
- 12.3 s-1 for 2,6-diaminopurine (at pH 7.4 and 40°C); Blastobotrys adeninivorans [Jankowska 2013]
- 123 s-1 for adenine (pH 7.5, 30°C, wild-type Zn/Zn-ADE); Escherichia coli [Kamat 2011]
- 13.4 s-1 for adenine; Schizosaccharomyces pombe [Pospisilova 2008]
- 16.75 s-1 for adenine (pH 7.0, 25°C); Leishmania donovani [Boitz 2012]
- 17 s-1 for 2,6-diaminopurine (pH and temperature not specified in the publication); Pseudomonas aeruginosa [Goble 2011]
- 171 s-1 for adenine (mutant D474N, pH 7.5, 30°C); Escherichia coli [Kamat 2011]
- 173 s-1 for adenine (mutant D118N, pH 7.5, 30°C); Escherichia coli [Kamat 2011]
- 178 s-1 for adenine (mutant H473N, pH 7.5, 30°C); Escherichia coli [Kamat 2011]
- 185 s-1 for adenine (pH 7.5, 30°C, wild-type Mn/Mn-ADE); Escherichia coli [Kamat 2011]
- 196 s-1 for adenine (pH 7.5, 30°C, wild-type Fe/Fe-ADE); Escherichia coli [Kamat 2011]
- 2 s-1 for adenine (wild-type, pH 7.5, 30°C); Escherichia coli [Kamat 2011]
- 2.2 s-1 for 6-methoxypurine (pH and temperature not specified in the publication); Burkholderia sp. [Goble 2011]
- 20.8 s-1 for adenine (at pH 7.4 and 40°C); Blastobotrys adeninivorans [Jankowska 2013]
- 200 s-1 for adenine (wild-type, pH 7.5, 30°C, + Fe sequestered with a metal chelator, growth medium supplemented with Mn2+ prior to induction); Escherichia coli [Kamat 2011]
- 22 s-1 for adenine (mutant C127A, pH 7.0, temperature not specified in the publication); Methanocaldococcus jannaschii [Miller 2016]
- 221 s-1 for adenine (wild-type, pH 7.0, temperature not specified in the publication); Methanocaldococcus jannaschii [Miller 2016]
- 3-6 s-1 for adenine (pH and temperature not specified in the publication); Pseudomonas aeruginosa [Goble 2011]
- 37 s-1 for adenine (mutant D285A, pH 7.5, 30°C); Escherichia coli [Kamat 2011]
- 5.5 s-1 for adenine; Saccharomyces cerevisiae [Pospisilova 2008]
- 5.5 s-1 for adenine (0.067 mM adenine in 0.2 M phosphate buffer, 33°C, pH 7.0); Saccharomyces cerevisiae [Pospisilova 2008]
- 56 s-1 for adenine (pH and temperature not specified in the publication); Burkholderia sp. [Goble 2011]
- 57 s-1 for adenine (mutant E121Q, pH 7.5, 30°C); Escherichia coli [Kamat 2011]
- 6.9 s-1 for 2,6-diaminopurine (pH and temperature not specified in the publication); Paenarthrobacter aurescens [Goble 2011]
- 61 s-1 for adenine (pH and temperature not specified in the publication); Paenarthrobacter aurescens [Goble 2011]
- 62 s-1 for adenine (pH and temperature not specified in the publication); Alteromonas macleodii [Goble 2011]
- 7.1 s-1 for 6-methoxypurine (pH and temperature not specified in the publication); Pseudomonas aeruginosa [Goble 2011]
- 78 s-1 for adenine (mutant S95A, pH 7.5, 30°C); Escherichia coli [Kamat 2011]
- 8 s-1 for adenine (mutant H90N, pH 7.5, 30°C); Escherichia coli [Kamat 2011]
- 8.1 s-1 for adenine (pH 6.0, 30°C); Kluyveromyces lactis [Mahor 2018]

kcat/KM:
- 0.026 mM-1 s-1 for adenine (mutant D284A, pH 7.5, 30°C); Escherichia coli [Kamat 2011]
- 0.038 mM-1 s-1 for adenine (mutant E185Q, pH 7.5, 30°C); Escherichia coli [Kamat 2011]
- 0.082 mM-1 s-1 for adenine (mutant H90D, pH 7.5, 30°C); Escherichia coli [Kamat 2011]
- 0.103 mM-1 s-1 for adenine (mutant H90C, pH 7.5, 30°C); Escherichia coli [Kamat 2011]
- 0.119 mM-1 s-1 for adenine (mutant H92N, pH 7.5, 30°C); Escherichia coli [Kamat 2011]
- 0.166 mM-1 s-1 for adenine (mutant H92Q, pH 7.5, 30°C); Escherichia coli [Kamat 2011]
- 0.17 mM-1 s-1 for adenine (mutant E236Q, pH 7.5, 30°C); Escherichia coli [Kamat 2011]
- 0.361 mM-1 s-1 for adenine (mutant H120N, pH 7.5, 30°C); Escherichia coli [Kamat 2011]
- 0.609 mM-1 s-1 for adenine (mutant H235N, pH 7.5, 30°C); Escherichia coli [Kamat 2011]
- 1.3 mM-1 s-1 for adenine (mutant H214N, pH 7.5, 30°C); Escherichia coli [Kamat 2011]
- 1.3 mM-1 s-1 for adenine (mutant H235C, pH 7.5, 30°C); Escherichia coli [Kamat 2011]
- 1.3 mM-1 s-1 for N-6-methyladenine (pH and temperature not specified in the publication); Paenarthrobacter aurescens [Goble 2011]
- 1.4 mM-1 s-1 for adenine (mutant H92C, pH 7.5, 30°C); Escherichia coli [Kamat 2011]
- 1.6 mM-1 s-1 for adenine (mutant H235Q, pH 7.5, 30°C); Escherichia coli [Kamat 2011]
- 1.6 mM-1 s-1 for N-6-methyladenine (pH and temperature not specified in the publication); Burkholderia sp. [Goble 2011]
- 11 mM-1 s-1 for adenine (pH 6.0, 30°C); Kluyveromyces lactis [Mahor 2018]
- 12 mM-1 s-1 for 6-methoxypurine (pH and temperature not specified in the publication); Paenarthrobacter aurescens [Goble 2011]
- 120 mM-1 s-1 for 2,6-diaminopurine (pH and temperature not specified in the publication); Pseudomonas aeruginosa [Goble 2011]
- 130 mM-1 s-1 for adenine (mutant D285A, pH 7.5, 30°C); Escherichia coli [Kamat 2011]
- 130 mM-1 s-1 for adenine (mutant E121Q, pH 7.5, 30°C); Escherichia coli [Kamat 2011]
- 1400 mM-1 s-1 for adenine (pH and temperature not specified in the publication); Pseudomonas aeruginosa [Goble 2011]
- 15 mM-1 s-1 for 6-Chloropurine (pH and temperature not specified in the publication); Alteromonas macleodii [Goble 2011]
- 15 mM-1 s-1 for N-6-methyladenine (pH and temperature not specified in the publication); Pseudomonas aeruginosa [Goble 2011]
- 16 mM-1 s-1 for 6-Chloropurine (pH and temperature not specified in the publication); Burkholderia sp. [Goble 2011]
- 160 mM-1 s-1 for adenine (mutant S95A, pH 7.5, 30°C); Escherichia coli [Kamat 2011]
- 17 mM-1 s-1 for 6-methoxypurine (pH and temperature not specified in the publication); Burkholderia sp. [Goble 2011]
- 19 mM-1 s-1 for 2,6-diaminopurine (pH and temperature not specified in the publication); Burkholderia sp. [Goble 2011]
- 2 mM-1 s-1 for adenine (mutant H90Q, pH 7.5, 30°C); Escherichia coli [Kamat 2011]
- 2.1 mM-1 s-1 for adenine (mutant H92D, pH 7.5, 30°C); Escherichia coli [Kamat 2011]
- 2.5 mM-1 s-1 for adenine (mutant H235D, pH 7.5, 30°C); Escherichia coli [Kamat 2011]
- 2.5 mM-1 s-1 for adenine (wild-type, pH 7.5, 30°C); Escherichia coli [Kamat 2011]
- 22 mM-1 s-1 for adenine (mutant H90N, pH 7.5, 30°C); Escherichia coli [Kamat 2011]
- 24 mM-1 s-1 for 2,6-diaminopurine (pH and temperature not specified in the publication); Paenarthrobacter aurescens [Goble 2011]
- 240 mM-1 s-1 for adenine (wild-type, pH 7.0, temperature not specified in the publication); Methanocaldococcus jannaschii [Miller 2016]
- 26 mM-1 s-1 for 6-methoxypurine (pH and temperature not specified in the publication); Pseudomonas aeruginosa [Goble 2011]
- 28 mM-1 s-1 for 2,6-diaminopurine (pH and temperature not specified in the publication); Alteromonas macleodii [Goble 2011]
- 310 mM-1 s-1 for adenine (pH and temperature not specified in the publication); Paenarthrobacter aurescens [Goble 2011]
- 3100 mM-1 s-1 for adenine (pH and temperature not specified in the publication); Alteromonas macleodii [Goble 2011]
- 330 mM-1 s-1 for adenine (pH and temperature not specified in the publication); Burkholderia sp. [Goble 2011]
- 4 mM-1 s-1 for 6-methoxypurine (pH and temperature not specified in the publication); Alteromonas macleodii [Goble 2011]
- 4 mM-1 s-1 for adenine (mutant H214Q, pH 7.5, 30°C); Escherichia coli [Kamat 2011]
- 5.3 mM-1 s-1 for N-6-methyladenine (pH and temperature not specified in the publication); Alteromonas macleodii [Goble 2011]
- 500 mM-1 s-1 for adenine (wild-type, pH 7.5, 30°C, + Fe sequestered with a metal chelator, growth medium supplemented with Mn2+ prior to induction); Escherichia coli [Kamat 2011]
- 540 mM-1 s-1 for adenine (pH 7.5, 30°C, wild-type Zn/Zn-ADE); Escherichia coli [Kamat 2011]
- 550 mM-1 s-1 for adenine (mutant D474N, pH 7.5, 30°C); Escherichia coli [Kamat 2011]
- 560 mM-1 s-1 for adenine (mutant D118N, pH 7.5, 30°C); Escherichia coli [Kamat 2011]
- 560 mM-1 s-1 for adenine (mutant H473N, pH 7.5, 30°C); Escherichia coli [Kamat 2011]
- 590 mM-1 s-1 for adenine (pH 7.5, 30°C, wild-type Fe/Fe-ADE); Escherichia coli [Kamat 2011]
- 610 mM-1 s-1 for adenine (pH 7.5, 30°C, wild-type Mn/Mn-ADE); Escherichia coli [Kamat 2011]
- 7.3 mM-1 s-1 for 6-Chloropurine (pH and temperature not specified in the publication); Pseudomonas aeruginosa [Goble 2011]
- 9 mM-1 s-1 for adenine (mutant C127A, pH 7.0, temperature not specified in the publication); Methanocaldococcus jannaschii [Miller 2016]
- 9.6 mM-1 s-1 for 6-Chloropurine (pH and temperature not specified in the publication); Paenarthrobacter aurescens [Goble 2011]

References:
[Jun 1984] Jun, H.K.; Park, J.H. Exogenous adenine deaminase production by Streptomyces sp. J-350P (1984), Korean J. Appl. Microbiol. Bioeng., 12, 31-36.
[Allam 1981] Allam, A.M.; Elawamry, Z.A.; Elzainy, T.A. Discrete activities for adenine and adenosine deaminations in extracts of Streptomyces viridiviolaceus (1981), Egypt. J. Bot., 24, 149-152.
[Kidder 1979] Kidder, G.W.; Nolan, L.L. Adenine aminohydrolase: occurrence and possible significance in trypanosomid flagellates (1979), Proc. Natl. Acad. Sci. USA, 76, 3670-3672.
[Kidder 1977] Kidder, G.W.; Dewey, V.C.; Nolan, L.L. Adenine deaminase of a eukaryotic animal cell, Crithidia fasciculata (1977), Arch. Biochem. Biophys., 183, 7-12.
[Jun 1979] Jun, H.K.; Sakai, T. Some properties of adenine deaminase of Pseudomonas synxantha (1979), J. Ferment. Technol., 57, 294-299.
[Sakai 1978] Sakai, T.; Jun, H.K. Purification and characterisation of adenine deaminase in Pseudomonas synxantha (1978), J. Ferment. Technol., 56, 257-265.
[Zielke 1971] Zielke, C.L.; Suelter, C.H. Purine, purine nucleoside, and purine nucleotide aminohydrolases (1971), The Enzymes, 3rd Ed. (Boyer, P. D. , ed. ), 4, 47-78.
[Heppel 1957] Heppel, L.A.; Hurwitz, J.; Horecker, B.L. Adenine deaminase of Azobacter vinelandii (1957), J. Am. Chem. Soc., 79, 630-633.
[Abbondandolo 1971] Abbondandolo, A.; Weyer, A.; Heslot, H.; Lambert, M. Study of adenine aminohydrolase in the yeast, Schizosaccharomyces pombe (1971), J. Bacteriol., 108, 959-963.
[Deeley 1992] Deeley, M.C. Adenine deaminase and adenine utilization in Saccharomyces cerevisiae (1992), J. Bacteriol., 174, 3102-3110.
[Nygaard 1996] Nygaard, P.; Duckert, P.; Saxild, H.H. Role of adenine deaminase in purine salvage and nitrogen metabolism and characterisation of the ade gene in Bacillus subtilis (1996), J. Bacteriol., 178, 846-853.
[Matsui 2001] Matsui, H.; Shimaoka, M.; Kawasaki, H.; Takenaka, Y.; Kurahashi, O. Adenine deaminase activity of the yicP gene product of Escherichia coli (2001), Biosci. Biotechnol. Biochem., 65, 1112-1118.
[Ribard 2003] Ribard, C.; Rochet, M.; Labedan, B.; Daignan-Fornier, B.; Alzari, P.; Scazzocchio, C.; Oestreicher, N. Sub-families of alpha/beta barrel enzymes: a new adenine deaminase family (2003), J. Mol. Biol., 334, 1117-1131.
[Escusa 2006] Escusa, S.; Camblong, J.; Galan, J.M.; Pinson, B.; Daignan-Fornier, B. Proteasome- and SCF-dependent degradation of yeast adenine deaminase upon transition from proliferation to quiescence requires a new F-box protein named Saf1p (2006), Mol. Microbiol., 60, 1014-1025.
[Pospisilova 2008] Pospisilova, H.; Sebela, M.; Novak, O.; Frebort, I. Hydrolytic cleavage of N6-substituted adenine derivatives by eukaryotic adenine and adenosine deaminases (2008), Biosci. Rep., 28, 335-347.
[Kamat 2011] Kamat, S.S.; Bagaria, A.; Kumaran, D.; Holmes-Hampton, G.P.; Fan, H.; Sali, A.; Sauder, J.M.; Burley, S.K.; Lindahl, P.A.; Swaminathan, S.; Raushel, F.M. Catalytic mechanism and three-dimensional structure of adenine deaminase (2011), Biochemistry, 50, 1917-1927.
[Goble 2011] Goble, A.; Zhang, Z.; Sauder, J.; Burley, S.; Swaminathan, S.; Raushel, F. Pa0148 from Pseudomonas aeruginosa catalyzes the deamination of adenine (2011), Biochemistry, 50, 6589-6597.
[Bellé 2011] Bellé, L.; Bitencourt, P.; Abdalla, F.; Guerra, R.; Funchal, C.; Moretto, M. An in vitro comparison of a new vinyl chalcogenide and sodium selenate on adenosine deaminase activity of human leukocytes (2011), Chem. Biol. Interact., 189, 141-145.
[Boitz 2012] Boitz, J.M.; Strasser, R.; Hartman, C.U.; Jardim, A.; Ullman, B. Adenine aminohydrolase from Leishmania donovani: unique enzyme in parasite purine metabolism (2012), J. Biol. Chem., 287, 7626-7639.
[Jankowska 2013] Jankowska, D.A.; Faulwasser, K.; Trautwein-Schult, A.; Cordes, A.; Hoferichter, P.; Klein, C.; Bode, R.; Baronian, K.; Kunze, G. Arxula adeninivorans recombinant adenine deaminase and its application in the production of food with low purine content (2013), J. Appl. Microbiol., 115, 1134-1146.
[Mahor 2018] Mahor, D.; Prasad, G.S. Biochemical characterization of Kluyveromyces lactis adenine deaminase and guanine deaminase and their potential application in lowering purine content in beer (2018), Front. Bioeng. Biotechnol., 6, 180 .
[Miller 2016] Miller, D.; Brown, A.; Xu, H.; Bevan, D.; White, R. Purine salvage in Methanocaldococcus jannaschii Elucidating the role of a conserved cysteine in adenine deaminase (2016), Proteins, 84, 828-840 .